Sodium-dependent lysophosphatidylcholine symporter 1-B (gene MFSD2AB, UniProt Q6DEJ6, HMDBP13908); also called NLS1-B, Sodium-dependent LPC symporter 1-B, Major facilitator superfamily domain-containing protein 2A-B

Organism: Danio rerio
Specific function: Sodium-dependent lysophosphatidylcholine (LPC) symporter, which plays an essential role for blood-brain barrier formation and function. Specifically expressed in endothelium of the blood-brain barrier of micro-vessels and transports LPC into the brain. Transport of LPC is essential because it constitutes the major mechanism by which docosahexaenoic acid (DHA), an omega-3 fatty acid that is essential for normal brain growth and cognitive function, enters the brain. Transports LPC carrying long-chain fatty acids such LPC oleate and LPC palmitate with a minimum acyl chain length of 14 carbons. Does not transport docosahexaenoic acid in unesterified fatty acid. Specifically required for blood-brain barrier formation and function, probably by mediating lipid transport (By similarity).

Associated metabolites:
Lysophosphatidylcholine

Gene Ontology:
Biological process: transcytosis; lipid transport across blood-brain barrier; carbohydrate transport; establishment of blood-brain barrier; organic substance transport; lysophospholipid transport; fatty acid transport
Cellular component: endoplasmic reticulum membrane; integral to plasma membrane
Molecular function: symporter activity; lysophospholipid:sodium symporter activity

References:
PMID 23594743, PMID 26005868